ABRAXAS1: pathway-derived functional interactions
Reactome functional interaction network. Organism: Homo sapiens.

- ABRAXAS1 acts on [catalysis, shared input] SUMO2, UBE2I.
- ABRAXAS1 is acted on by [catalysis, same complex, shared input] CHEK2.
- ABRAXAS1 is acted on by [catalysis] RNF4.
- ABRAXAS1 is functionally linked, without direction, to [same complex, shared input] ATM, BABAM1, BABAM2, BARD1, BRCA1, BRCC3, H2AX, H3-4, H4C1, HERC2, KAT5, MDC1, MRE11, NBN, NSD2, PIAS4, RAD50, RNF168, RNF8, TP53BP1, UBE2N, UBE2V2, UIMC1.
- ABRAXAS1 is functionally linked, without direction, to [shared input] PAXIP1, RIF1, RPS27A, UBA52, UBB, UBC.